Caption: Model of capsular α-glucan regulation routes in M. tuberculosis. The model is based on our finding of capsular induction under Pi starvation and SHX-mediated amino acid stress as well as the current literature on stress signaling pathways in M. tuberculosis. Low Pi is sensed by the Pst system and downstream signaling via the SenX3-RegX3-MprAB-SigE pathway. SigE activates the SigE-dependent stress regulon, which ultimately induces the capsular α-glucan (green arrows). SigE signaling to RelMtb occurs in Pi starvation, but the capsular α-glucan is not elevated via a RelMtb-dependent manner (red arrow with cross). Mimicking amino acid starvation by SHX activates the stringent response via RelMtb-mediated induction of (p)ppGpp and up-regulates the capsule polysaccharide α-glucan (green arrows). Nutrient stress as seen in the stationary phase cultured M. tuberculosis leads to induced capsular α-glucan levels mediated by RelMtb and/or SigE (black arrows). SigE and RelMtb communicate via feedforward and feedback loops and therefore might influence each other in the capsular α-glucan production (black arrows with question mark). Furthermore, M. tuberculosis encounters in vivo various stress conditions, like carbon, iron, hypoxia, or other stresses (marked Other stresses) that might up-regulate capsular α-glucan in a similar way via SigE and/or RelMtb. TCS, two-component system; Poly-P, polyphosphate.
Paper: Inorganic Phosphate Limitation Modulates Capsular Polysaccharide Composition in Mycobacteria. Robert van de Weerd, et al. J Biol Chem. 2016 May 27;291(22):11787-11799. PMC4882446, F9
Pathway figure: Model of capsular Alpha-glucan regulation routes in M
